A compound

Properties
- Formula: C8H8O6
- Exact mass: 200.0321
- Mol weight: 200.15

Reactions
- Phthalate + Oxygen + NADH + H+ <=> this compound + NAD+ (R09227, EC 1.14.12.-)
- this compound + NAD+ <=> 3,4-Dihydroxyphthalate + NADH + H+ (R09228, EC 1.3.1.-)

Pathways
- Polycyclic aromatic hydrocarbon degradation (map00624)
- Metabolic pathways (map01100)
- Microbial metabolism in diverse environments (map01120)
- Degradation of aromatic compounds (map01220)

Modules
- Phthalate degradation, phthalate => protocatechuate (M00636)

Name of this compound: Phthalate 3,4-cis-dihydrodiol
KEGG compound C18314

Cross-references
- PubChem: 103061496
- ChEBI: 81665
